Compound: 2-(3'-Methylthio)propylmalic acid
KEGG compound C17214
Also called: 2-(3'-Methylthio)propylmalate

Properties
- Formula: C8H14O5S
- Exact mass: 222.0562
- Mol weight: 222.26

Reactions
- 2-Oxo-5-methylthiopentanoic acid + Acetyl-CoA + H2O <=> 2-(3'-Methylthio)propylmalic acid + CoA (R08623, EC 2.3.3.17)
- 2-(3'-Methylthio)propylmalic acid <=> 3-(3'-Methylthio)propylmalic acid (R08624, EC 4.2.1.170)

Pathways
- Glucosinolate biosynthesis (map00966)
- Biosynthesis of secondary metabolites (map01110)
- 2-Oxocarboxylic acid metabolism (map01210)

Cross-references
- PubChem: 96023622
- ChEBI: 50262
- KNApSAcK: C00007646
- NIKKAJI: J2.805.984A
